Reaction: NAD+ + H2O + Cinnamaldehyde <-> NADH + H+ + Cinnamic acid (SABIO-RK)

Equus caballus: aldehyde dehydrogenase (NAD+) (EC 1.2.1.3), ALDH2 (P12762). Source: Horse liver aldehyde dehydrogenase. Purification and characterization of two isozymes (PMID 1244351).
  - NAD+ + Cinnamaldehyde + H2O => NADH + Cinnamic acid + H+; tissue liver; rate law Michaelis-Menten; recombinant; pH 7, 25 °C; Vmax 5.833e-07 mol s^-1 g^-1, concentration(Cinnamaldehyde) 0.001 M, concentration(NAD+) 0.001 M, Km(Cinnamaldehyde) 0 to 1e-07 M
  - H2O + NAD+ + Cinnamaldehyde => Cinnamic acid + H+ + NADH; tissue liver; rate law Michaelis-Menten; recombinant; pH 7, 25 °C; concentration(NAD+) 0.001 M, Km(Cinnamaldehyde) 0 to 1e-07 M, concentration(Cinnamaldehyde) 0.001 M, Vmax 1.083e-06 mol s^-1 g^-1
Homo sapiens: aldehyde dehydrogenase (NAD+) (EC 1.2.1.3). Source: Purification and partial characterization of Aldehyde Dehydrogenase from human Erythrocytes (PMID 224930).
  - H2O + NAD+ + Cinnamaldehyde => NADH + Cinnamic acid; tissue erythrocyte; pH 7.4, 22 °C; concentration(NAD+) 0.001 M, Km(Cinnamaldehyde) 5.5e-07 M, Vmax 9.9e-07 mol s^-1 g^-1